an N-acyleicosasphinganine (cpd40320) in ModelSEED biochemistry

formula C21H42NO3R, charge 0; SMILES *C(=O)N[C@@H](CO)[C@H](O)CCCCCCCCCCCCCCCCC

Synonyms: N-acyl-C20 dihydrosphingosine; N-acyl-C20 sphinganine; N-acyleicosasphinganine; N-acylicosasphinganine

ChEBI 71984

Consumed in:
- O2 + 2 H+ + Donor-H2 + an N-acyleicosasphinganine <=> 2 H2O + Sulfur-Acceptors + an N-acyleicosasphing-4-enine (rxn51655)
- O2 + 2 H+ + an N-acyleicosasphinganine + 2 Fe(II)-[cytochrome b5] <=> H2O + N-acyl-4-hydroxyeicosasphinganine + 2 Fe(III)-[cytochrome b5] (rxn53904)
- O2 + 2 H+ + an N-acyleicosasphinganine + 2 Fe(II)-[cytochrome b5] <=> 2 H2O + an N-acyleicosasphing-4-enine + 2 Fe(III)-[cytochrome b5] (rxn53968)